Regulon: MGA1 regulon
Organism: Saccharomyces cerevisiae S288c
Source: YEASTRACT+
Targets: 889 genes: 356 with DNA binding evidence, 577 with expression evidence, 44 with both
Sign: positive means that the factor raises the gene's expression
Systematic name: YGR249W
Product: Mga1p

Chip-on-chip (direct evidence; Harbison 2004, PMID 15343339). Strain S288c. Genes bound (2):
ADH7, AAD3

ChIP (direct evidence; Borneman 2006, PMID 16449570). Strain S288c. Condition: Low nitrogen (SLAD) medium. Genes bound (1):
YIR020C

Chip-on-chip (direct evidence; Harbison 2004, PMID 15343339). Strain S288c. Condition: YPD medium; mid-log phase. Genes bound (63):
POP7, PEX32, RAD28, MIX14, OCA6, DOS2, RAD34, DXO1, CTS2, SHE9, TMA20, GLC7, THG1, YGR073C, PRP38, PEX35, ERG7, NOP10, SFH5, SUI2, KCH1, HOC1, EMC2, BIR1, STB6,
MPE1, TOA2, NFU1, PTM1, OMA1, TVP18, ABF2, STO1, ERG29, RPL36A, PET111, TRM732, HOL1, DFG16, CMR2, ARF3, NPT1, RPB10, HNT3, FSH3, YOR282W, SFG1, TFB2, YPL073C, YPL071C,
MUK1, YTH1, RPN7, HDA3, AOS1, YPR197C, YAL037W, SAW1, IAI11, FAT1, IST2, RFC5, NFT1

Chip-on-chip (direct evidence; Borneman 2006, PMID 16449570). Strain S288c. Condition: Low nitrogen (SLAD) medium. Genes bound (141):
TDA8, YAL064W, OPY1, MCM7, SOR2, VCX1, KNH1, STP4, SIT4, BSC1, ENA1, RSM10, SED1, CCW22, YAP6, YDR274C, TLD1, GIC2, SWA2, SNA2, URA3, GCN4, MIT1, MNN1, ZRG8,
YER034W, ACA1, SPO73, HIS1, YER158C, CDC14, PTR3, RPL29, IRC5, IRC7, RCK1, MET13, TOS8, FMP48, ERG25, CLB1, RNR4, TIM13, TOS2, PET54, KEL2, MGA1, RIE1, NOP19, SCW4,
OCA5, WSC4, RIM4, ERG11, SAM35, IMA3, RPI1, RHO3, XBP1, SGA1, RGI2, VHR1, PDR11, TIR3, YIR016W, FLO11, MRS1, IMA4, HXT9, IME1, RSF2, THI11, HXT16, SOR1, KTI12,
HAP4, MTC2, YKL097C, CWP2, YJU2, PHD1, UTH1, AQY2, EXG1, CIS1, BER1, INA1, SOK2, GID8, GAT2, FET4, YNL208W, RHO5, RPS3, TCB2, COG5, YNL018C, PUB1, ZEO1, DDR2,
RPS15, RPP2A, CIN5, DFG16, HMS1, RSB1, YOR062C, RPL3, TCB1, RGS2, GAC1, TPO4, CPA1, SPS4, SFG1, COT1, TYE7, HSP33, ERR1, CUP9, DIG1, CAM1, SKS1, RMI1, YMC1,
FLO1, PAU9, MIX23, PTH2, PTC3, COR1, YBL044W, PET9, ACH1, SPT7, PRY3, VPS53, YIL171W, YOR032W-A, MNC1, YJL077W-B

Chip-on-chip (direct evidence; Borneman 2006, PMID 16449570). Strain S288c. Condition: Low nitrogen (SLAD) medium in DELTAflo8 background. Genes bound (154):
TIM12, PBY1, SND3, VMA2, ATG14, CCZ1, YBR134W, MEC1, YBR137W, POP7, YBR178W, YBR184W, SLX1, ARO4, HSM3, MRPL27, KRR1, SRO9, PMP1, RAD18, CPR4, PTC6, HMRA2, YDL241W, MSH5,
ENA2, RPC11, FMP16, STN1, YDR112W, MRX16, MTQ2, AMD2, ASP1, YSP2, PEX3, GPI8, SWR1, TRP4, CTS2, YRA1, SXM1, SIZ1, SIP1, API2, CAB1, SAP155, HOS2, LYS5, SEH1,
YGL024W, SCL1, SWC4, CUL3, PEX31, STF2, MTE1, YGR050C, GID10, PSD2, SOL4, TNA1, TAF1, YHL050C, YHL017W, SPO13, HIS5, YIL102C, CBR1, RPB3, EST3, VLD1, DCG1, TMA22, CPR7,
NPA3, ACF4, MCH2, PIR1, VPS501, MLO50, BUD28, YLR111W, MAS1, EMG1, IKI3, ECM30, CTK3, PAH1, TOM40, ADE4, ADH2, YMR306C-A, NIP1, ELP6, YMR317W, SNO2, RPD3, PEX6, EGT2,
LEM3, DAL82, STB1, MRPS18, YNL303W, MRX6, CUS2, POP3, BOR1, PDR17, POL2, MRPL17, SPS19, SRP1, YNL184C, PBR1, SKO1, PUL3, FRE7, DDL1, AKR2, ATX2, DIA2, VPS17, RPS30B,
YOR314W, SGE1, NUP60, ERP1, SWH1, YAR047C, YAR069C, YBL111C, YBL108W, ATP1, RPS8A, IAI11, EDE1, HAP3, LDB7, PDR3, UTP20, HTB2, MRX18, UBP14, ORC2, TRM7, RPG1, SEC18, MIS1,
SIP4, EXO70, BNA3, RTT101

Microarray analysis - wt vs TF mutant (indirect evidence; Reimand 2010, PMID 20385592). Strain S288c. Condition: YPD medium; mid-log phase. Genes positively regulated (1):
YML116W-A

lacZ - wt vs TF mutant (indirect evidence; Woods 2016, PMID 26448198). Strain S288c. Condition: MGA1 overexpression, medium with 2% galactose and 3% raffinoseinstead of glucose. Genes positively regulated (1):
ERG11

Microarray analysis - wt vs TF overexpression (indirect evidence; Chua 2006, PMID 16880382). Condition: Cells grown in selective medium supplemented with 2% raffinose before induction with 2% galactose for 3 h. Genes negatively regulated (144):
SEO1, YBR138C, AMN1, YBR184W, ALG7, MRPS5, MIC12, VAC17, ERS1, YDL241W, TIM22, PCL9, KNH1, MCD1, DAD1, VTC5, FIN1, SWI5, HOM2, HTB1, HTA1, SUR2, PIB1, IPK1, HXT7,
YHP1, CIN8, GTT3, FIR1, MXR1, RSM18, PCL6, RNR1, SHO1, ADK2, GNA1, ADH4, ZRT1, POX1, YGK1, SWC4, SNU71, RME1, YGR045C, PRP38, MRPL25, CLB6, SHY1, CBF2, RSR1,
TOS2, YPT35, COX23, MTC6, SPO16, RTT107, LAM1, SPC97, AIM20, OM45, DCG1, YIR042C, INO1, BUD4, MIA40, LOT5, MRPL31, ABF1, MIF2, MRP17, MIC60, VPS51, MRPL20, MHT1, COX17,
RTT109, MLO50, CCW12, MMR1, HMX1, TUB4, VID22, SUR7, MRPL39, AIM34, PLB2, CSM3, PDS5, CTF18, ASC1, FDO1, SPT21, MRPS17, CLN1, GAS3, PPA2, RCE1, EGT2, ZIM17, TOS6,
RFC3, PCL1, MET2, CNM67, RRG9, MRPL22, TEP1, SPC98, YAF9, HHT2, NRM1, ZEO1, ARG1, SPE2, YAP7, SLD7, SGO1, PTC5, RAS1, PET123, MRM1, MGE1, CLP1, SPS4, SFG1,
KAR9, CIN2, ALG5, IPL1, SVS1, HHO1, HST2, CLB2, SEN34, HTA2, HTB2, HHF1, HHT1, CHS2, TCM62, ALG14, SRS2, GWT1, UBX6

Microarray analysis - wt vs TF overexpression (indirect evidence; Chua 2006, PMID 16880382). Condition: Cells grown in selective medium supplemented with 2% raffinose before induction with 2% galactose for 3 h. Genes positively regulated (232):
PHO3, SSE2, YPC1, COS111, SDS24, KAR4, APA1, FUS1, AGP1, ADY2, PGK1, RSC6, FIG2, RDS1, SOR2, HXT15, NRP1, RDI1, PPH21, YDL129W, PCL2, YDL038C, BSC1, RPN4, CPP3,
ENA2, ENA1, HEM13, AFR1, VBA4, YDR124W, HSP42, MRX10, YPS7, YPR1, ARO10, NKP1, CIN10, ECM11, MFA1, JIP4, HSP31, DLD3, DSF1, HXT13, SOM1, PCM1, SDD1, ERG28, GPP2,
YER079W, SPR6, VFA1, SPI1, YFL051C, BST1, HSP12, IGD1, HOS2, RAD54, ARI1, AMS1, PRP43, PYC1, PRM8, AGA2, CGR1, NQM1, CTT1, VAS1, ASK10, MEP1, BTN2, ECL1, CHO2,
RTS3, ZPR1, SOL4, MGA1, NOP19, GND2, YGR273C, SBP1, WSC4, YHL012W, ETP1, YHR022C, YHR033W, NCP1, FSH1, PCL5, STE12, RTC3, HXT4, GRE3, ARO9, PEX18, ATG7, ENO2, KOG1,
ERG9, SKN7, YHR210C, YIL175W, YIL168W, POT1, PRM5, BMT5, RGI2, GPP1, PRM2, BAR1, PDR11, TIR3, HXT9, YJL218W, OPT1, TOH1, ASG7, FAR1, ROQ1, YJL107C, RNR2, YJR015W, POL32,
PAU16, FAT3, PIR3, PMU1, CWP1, MSN4, GAP1, YKR075C, SRL3, HSP104, SSA2, POM33, AHP1, PDC5, SLX4, TIS11, IDP2, THI7, MMS22, SST2, PAU4, ERO1, YML083C, PIF1, FMS1,
MSS11, DDR48, PAI3, SIP18, RGM1, YMR265C, RSN1, ADH6, SNO4, ERG24, PRM1, ALP1, YNL234W, YNL195C, YNL194C, CHS1, NAF1, RPL9B, NCE103, ARK1, YNR014W, ARE2, SOL1, MVD1, YNR061C,
HXT17, MAN2, IMA2, YOL153C, GRE2, RIB4, TRM13, PHM7, YOL075C, STI1, ECM3, RGS2, RTC5, BAG7, PDR5, DCI1, LAS17, TOA1, PUS7, TPO4, YOR302W, ALD4, FDH1, YOR389W, HSP33,
HSP32, YPL278C, FMP40, PRM3, GUP2, OYE3, PRM4, SSE1, YPL088W, PDR12, ULP1, IRC15, LSP1, TIF6, GLN1, TKL1, GDB1, CDC19, FRT2, SSA1, YAT1, YAR068W, SRO77, MOH1, YBL029W,
FUS3, FIG1, NRG2, BAP2, HSP26, TDH1, YPL276W

Microarray analysis - WT vs TF Deletion (indirect evidence; Reimand 2010, PMID 20385592). Strain BY4741; S288C; R1158. Condition: Standard YPD conditions Dataset ewxtracted from The Longhorn Array Database (LAD). Transcription factor gene deletion. Genes positively regulated (149):
YBR089W, ARA1, GPX2, HIS7, SGF29, CDC10, RVS161, CCT4, YFH1, POL3, ARP2, YDR034C-A, RSM10, BMH2, UME6, MRPL7, IRC3, ATO3, RAD23, MMS21, UBC6, YER138W-A, DNF1, YFL068W, EMP47,
GYP8, YFR006W, CNN1, LYS5, ARO2, CEG1, TAF6, THG1, TAM41, TWF1, YGR117C, YGR122C-A, PHB1, PRE9, GTR2, FOL2, SBP1, ARG4, PAN5, YCK1, YHR145C, OYE2, YHR219W, MAM33, AGE2,
GVP36, CKA1, ERG20, APL1, POL31, YUH1, BAT2, RCN1, OAC1, CAP1, MET14, VPS1, ICT1, ERG27, YLR101C, REX3, MAS1, CPR6, YLR225C, COQ11, YLR334C, CIS1, YLR349W, BUL2, COQ5,
ERG6, GLO1, TAF4, FMS1, YMR027W, CCS1, UBX4, AIP1, DPI35, DDR48, YMR173W-A, CLN1, ERG8, RNH1, ABZ2, YRF1-6, DDI2, PFS2, ATP11, RFA2, MSB3, PCL1, WSC2, PDR17, YNL235C,
URE2, RTT106, DUG3, RHO5, END3, PMS1, COG5, BUD17, MSO1, POP2, THI20, ESC8, BUB3, HIR2, CKB2, WHI2, GYP1, CDC21, UFE1, TRE2, HNT3, GNT1, TFB6, MSC6, CUB1,
APM1, CBP3, RKM1, HRR25, MIY2, MRPL40, SVS1, IDI1, RGL1, TIM50, KTR6, SWI1, TAF3, TFC8, LSP1, AIM2, KIN3, YBL107W-A, PIN4, ETR1, MRX18, PEP8, GYP6, YOR343W-B

Microarray analysis - WT vs TF Deletion (indirect evidence; Reimand 2010, PMID 20385592). Strain BY4741; S288C; R1158. Condition: Standard YPD conditions Dataset ewxtracted from The Longhorn Array Database (LAD). Transcription factor gene deletion. Genes negatively regulated (60):
PHO5, YSW1, SUL1, AGP1, LEU2, DCC1, ERS1, CSM1, MAF1, TRS23, MTH1, PHM6, SIP1, YDR442W, API2, PAD1, ACA1, VTC1, PEA2, ZRT1, GPI10, PEX4, YGR139W, SPL2, YIL102C,
NRE1, DID2, RPS21A, GPT2, BAS1, ASP3-1, YLR156W, ASP3-2, ASP3-3, YLR159W, ASP3-4, SHH4, YLR297W, YLR302C, SPO77, FBP1, APT1, RCH1, ISF1, NDE1, EAF7, INP52, AQR1, VAC7, YNR066C,
BSC5, YOR268C, RAD53, CTF19, CLB5, PKC1, SEF1, APN2, SCO2, ALY2
